A drug

[Properties]
Formula: C30H38N4O3
Exact mass: 502.2944
Mol weight: 502.65

[Efficacy]
ALK2 protein activity inhibitor

[Targets]
ACVR1 (ALK2)

[Pathways of the targets]
Cytokine-cytokine receptor interaction (hsa04060)
TGF-beta signaling pathway (hsa04350)
Signaling pathways regulating pluripotency of stem cells (hsa04550)

Name of this drug: Zilurgisertib (USAN/INN)
KEGG drug D12547

[Classification]
Target-based classification of drugs > Protein kinases > Receptor serine/threonine kinases (RSTK) > TGFBR1 family > ACVR1 (ALK2)

[Comment]
Treatment of fibrodysplasia ossificans progressiva; Treatment of anemia due to myeloproliferative or myelodysplatic hematological disorders
Chemical structure group: DG03259

[Cross-references]
CAS: 2173389-57-4
PubChem: 497620960
